Pathway figure: Improved l-phenylglycine synthesis by introducing an engineered cofactor self-sufficient system
Paper: Improved l-phenylglycine synthesis by introducing an engineered cofactor self-sufficient system. Pengchao Wang, et al. Synth Syst Biotechnol. 2022 Mar;7(1):513-521. PMC8715069, F1

Caption: Current L-phg synthesis pathways based on different substrates. (a) Summary of natural L-phg synthesis pathway from PPA as substrate. The pathway in bule or red background was the L-phg synthesis pathway identified from Streptomyces pristinaespiralis or Streptomyces coelicolor and Amycolatopsis orientalis respectively. (b) L-phg synthesis pathway from racemic MA. (c) L-phg synthesis pathway from PG.
